RHEA:16021: oxaloacetate tautomerase

Enzyme classification: EC 5.3.2.2, oxaloacetate tautomerase
Equation: oxaloacetate = enol-oxaloacetate
Left side:
- oxaloacetate [oxaloacetate(2−)]: CHEBI:16452; formula C4H2O5, charge -2; SMILES O=C([O-])CC(=O)C(=O)[O-]
Right side:
- enol-oxaloacetate: CHEBI:17479; formula C4H2O5, charge -2; SMILES O=C([O-])/C=C(\O)C(=O)[O-]
Reaction SMILES (left to right): O=C([O-])CC(=O)C(=O)[O-]>>O=C([O-])/C=C(\O)C(=O)[O-]
Status: approved, chemically balanced.
Gene Ontology function: GO:0050163 oxaloacetate tautomerase activity
Cross-references: MetaCyc OXALOACETATE-TAUTOMERASE-RXN; EcoCyc OXALOACETATE-TAUTOMERASE-RXN; KEGG R00363

Enzymes curated in Swiss-Prot (25 proteins, 16 organisms):
- Arabidopsis thaliana (Mouse-ear cress): FAHD1, Oxaloacetate tautomerase FAHD1, mitochondrial (Q93ZE5; physiological direction right-to-left; experimental; PMID:38287013); FAHD2, Oxaloacetate tautomerase FAHD2, mitochondrial (Q9LUR3; physiological direction right-to-left; experimental; PMID:38287013)
- Bacillus subtilis (strain 168): yisK, Oxaloacetate tautomerase YisK (O06724; physiological direction right-to-left; experimental; PMID:38287013)
- Bos taurus (Bovine): FAHD2A, Oxaloacetate tautomerase FAHD2A, mitochondrial (F1MLX0; physiological direction right-to-left; experimental; PMID:38287013); FAHD1, Oxaloacetate tautomerase FAHD1, mitochondrial (Q2HJ98; physiological direction right-to-left; by similarity); FAHD2B, Oxaloacetate tautomerase FAHD2B, mitochondrial (Q2KIB0; physiological direction right-to-left; experimental; PMID:38287013)
- Escherichia coli (strain K12): fumA, Fumarate hydratase class I, aerobic (P0AC33; experimental; PMID:8422384); ycgM, Oxaloacetate tautomerase YcgM (P76004; physiological direction right-to-left; experimental; PMID:38287013)
- Homo sapiens (Human): FAHD2B, Oxaloacetate tautomerase FAHD2B, mitochondrial (Q6P2I3; physiological direction right-to-left; experimental; PMID:38287013); FAHD1, Oxaloacetate tautomerase FAHD1, mitochondrial (Q6P587; physiological direction right-to-left; experimental; PMID:38287013); FAHD2A, Oxaloacetate tautomerase FAHD2A, mitochondrial (Q96GK7; physiological direction right-to-left; experimental; PMID:38287013)
- Saccharomyces cerevisiae (strain ATCC 204508 / S288c) (Baker's yeast): FMP41, Oxaloacetate tautomerase FMP41, mitochondrial (P53889; physiological direction right-to-left; experimental; PMID:38287013)
- Caenorhabditis elegans: fahd-1, Oxaloacetate tautomerase fahd-1, mitochondrial (P34673; physiological direction right-to-left; by similarity)
- Escherichia coli O157:H7: fumA, Fumarate hydratase class I, aerobic (Q8X4P8; by similarity)
- Escherichia coli O6:H1 (strain CFT073 / ATCC 700928 / UPEC): fumA, Fumarate hydratase class I, aerobic (P0AC34; by similarity)
- Mus musculus (Mouse): Fahd2a, Oxaloacetate tautomerase Fahd2a, mitochondrial (Q3TC72; physiological direction right-to-left; by similarity); Fahd1, Oxaloacetate tautomerase FAHD1, mitochondrial (Q8R0F8; physiological direction right-to-left; by similarity)
- Oryza sativa subsp. japonica (Rice): FAHD1, Oxaloacetate tautomerase FAHD1, mitochondrial (A3AJ77; physiological direction right-to-left; by similarity); FAHD2, Oxaloacetate tautomerase FAHD2, mitochondrial (Q10B63; physiological direction right-to-left; by similarity)
- Pongo abelii (Sumatran orangutan) (Pongo pygmaeus abelii): FAHD1, Oxaloacetate tautomerase FAHD1, mitochondrial (Q5RDW0; physiological direction right-to-left; by similarity)
- Rattus norvegicus (Rat): Fahd2a, Oxaloacetate tautomerase Fahd2a, mitochondrial (B2RYW9; physiological direction right-to-left; by similarity); Fahd1, Oxaloacetate tautomerase FAHD1, mitochondrial (Q6AYQ8; physiological direction right-to-left; by similarity)
- Salmonella typhimurium (strain LT2 / SGSC1412 / ATCC 700720): fumA, Fumarate hydratase class I, aerobic (P40720; by similarity)
- Schizosaccharomyces pombe (strain 972 / ATCC 24843) (Fission yeast): oaa1, Oxaloacetate tautomerase oaa1, mitochondrial (Q9P7L4; physiological direction right-to-left; by similarity)
- Xenopus laevis (African clawed frog): fahd2, Oxaloacetate tautomerase fahd2, mitochondrial (Q6GLT8; physiological direction right-to-left; by similarity)

Literature: PMID:3179281, PMID:38287013, PMID:39395800, PMID:5781999
